Organism: Bacteroidaceae
Source: RegPrecise 3
Regulator type: Transcription factor
Regulation mode: activator
Genomes: Bacteroides thetaiotaomicron VPI-5482 (30 genes); Bacteroides ovatus ATCC 8483 (27 genes); Bacteroides vulgatus ATCC 8482 (28 genes); Bacteroides dorei DSM 17855 (28 genes); Bacteroides plebeius DSM 17135 (12 genes)
Most common sites: GATACAATATTCTA-(6)-TGTACATCTTTCTA, TAGAGTATTCAACA-(6)-TGTACAATAATCCA, TGAACAATATTCCA-(6)-TGAATAAAATTCCA, TGTATCATTTTTCA-(6)-TGTATGATTTTCCA, TATACGAATTTCCA-(6)-TGTACTTCTTTCTA, TGGACGAATTTCCA-(6)-TGTATCTTATTCTA

Regulated gene orthologs, most conserved first:
- BT4175 (Predicted beta-galactosidase, PL11 family): 5 of 5 genomes (BT4175, BACOVA_04974, BVU_0152, BACDOR_00407, BACPLE_00255)
- rhiN3 (Rhamnogalacturonyl hydrolase (EC 3.2.1.172)): 5 of 5 genomes (BT4176, BACOVA_04975, BVU_0151, BACDOR_00408, BACPLE_00256)
- rhaU (L-rhamnose mutarotase): 5 of 5 genomes (BT4177, BACOVA_04976, BVU_0150, BACDOR_00409, BACPLE_03131)
- HTCS_Rgu-2 (Rhamnogalacturonan utilization hybrid two-component system, HTH AraC family): 5 of 5 genomes (BT4178, BACOVA_04977, BVU_0149, BACDOR_00410, BACPLE_03129)
- BT4172 (Conserved hypothetical protein): 5 of 5 genomes (BT4172, BACOVA_04967, BVU_0159, BACDOR_00396, BACPLE_00251)
- bguA (Beta-glucuronidase (EC 3.2.1.31)): 5 of 5 genomes (BT4151, BACOVA_04950, BVU_0181, BACDOR_00368, BACPLE_00503)
- BT4147 (Conserved hypothetical protein): 5 of 5 genomes (BT4147, BACOVA_04947, BVU_0184, BACDOR_00365, BACPLE_00253)
- pehX2 (Predicted endopolygalacturonase): 5 of 5 genomes (BT4146, BACOVA_04946, BVU_0186, BACDOR_00363, BACPLE_00254)
- ramA (Predicted alpha-L-rhamnosidase): 5 of 5 genomes (BT4145, BACOVA_04945, BVU_0174, BACDOR_00362, BACPLE_03595)
- rhaH (Rhamnogalacturonyl hydrolase): 5 of 5 genomes (BT4173, BACOVA_04972, BVU_0160, BACDOR_00395, BACPLE_03132)
- rghT (Rhamnogalacturonan acetylesterase (EC 3.1.1.86)): 4 of 5 genomes (BT4150, BACOVA_04949, BVU_0182, BACDOR_00367)
- pehX3 (Polygalacturonase (EC 3.2.1.15)): 4 of 5 genomes (BT4149, BACOVA_04948, BVU_0183, BACDOR_00366)
- rhiN2 (Rhamnogalacturonyl hydrolase (EC 3.2.1.172)): 4 of 5 genomes (BT4174, BACOVA_04973, BVU_0178, BACDOR_00371)
- pehX4 (Polygalacturonase (EC 3.2.1.15 )): 4 of 5 genomes (BT4153, BVU_1767, BACDOR_03324, BACPLE_03588)
- pehX5 (Polygalacturonase (EC 3.2.1.15)): 4 of 5 genomes (BT4155, BACOVA_04954, BVU_0153, BACDOR_00406)
- BT2680 (Beta-galactosidase (EC 3.2.1.23)): 3 of 5 genomes (BT2680, BVU_0162, BACDOR_00393)
- BT2958 (Putative glycosil hydrolase, GH115 family): 3 of 5 genomes (BACOVA_02777, BVU_0154, BACDOR_00405)
- BT4163 (Conserved hypothetical protein): 2 of 5 genomes (BT4163, BACOVA_02709)
- susC_Rgu-3 (TonB-dependent outer membrane transporter of rhamnogalacturonan oligosaccharides): 2 of 5 genomes (BT4164, BACOVA_02708)
- BT4166 (Conserved hypothetical protein): 2 of 5 genomes (BT4166, BACOVA_02706)
- BT4167 (Conserved hypothetical protein): 2 of 5 genomes (BT4167, BACOVA_02705)
- susC_Rgu-4 (TonB-dependent outer membrane transporter of rhamnogalacturonan oligosaccharides): 2 of 5 genomes (BT4168, BACOVA_02704)
- susD_Rgu-4 (Outer membrane polysaccharide binding protein for rhamnogalacturonan oligosaccharides): 2 of 5 genomes (BT4169, BACOVA_02703)
- abnC (Arabinan endo-1,5-alpha-L-arabinosidase (EC 3.2.1.99)): 2 of 5 genomes (BT4152, BACOVA_04952)
- susC_Ara-3 (TonB-dependent outer membrane transporter of arabinan oligosaccharides): 2 of 5 genomes (BVU_1005, BACDOR_01719)
- susD_Ara-3 (Outer membrane polysaccharide binding protein for arabinan oligosaccharides): 2 of 5 genomes (BVU_1006, BACDOR_01720)
- BVU_1007 (Conserved hypothetical protein): 2 of 5 genomes (BVU_1007, BACDOR_01721)
- BVU_1008 (Putative endo-arabinanase): 2 of 5 genomes (BVU_1008, BACDOR_01722)
- BVU_0175 (Predicted methylesterase): 2 of 5 genomes (BVU_0175, BACDOR_00374)
- rgaE2 (Rhamnogalacturonan endolyase): 2 of 5 genomes (BVU_0176, BACDOR_00373)
- BVU_0177 (Predicted alpha-L-rhamnosidase, GH28 family): 2 of 5 genomes (BVU_0177, BACDOR_00372)
- BT4156 (Beta-galactosidase, GH2 family): 2 of 5 genomes (BVU_1768, BACDOR_03323)
- BVU_0185 (Conserved hypothetical protein): 2 of 5 genomes (BVU_0185, BACDOR_00364)
- BVU_0161 (Predicted beta-galactosidase, PL11 family): 2 of 5 genomes (BVU_0161, BACDOR_00394)
- pelL1 (Pectate lyase L (EC 4.2.2.2)): 1 of 5 genomes (BT4170)
- BT4171 (Hypothetical protein): 1 of 5 genomes (BT4171)
- BT4181 (Beta-galactosidase, GH2 family): 1 of 5 genomes (BT4181)
- BT4154 (Putative deacytylase): 1 of 5 genomes (BT4154)
- BVU_0180 (Predicted arabinosidase, GH42 family): 1 of 5 genomes (BACOVA_04951)
- BACOVA_04953 (Hypothetical protein): 1 of 5 genomes (BACOVA_04953)
- BACOVA_05029 (Hypothetical protein): 1 of 5 genomes (BACOVA_05029)
- BACPLE_03130 (Hypothetical protein): 1 of 5 genomes (BACPLE_03130)

Regulog: HTCS_Rgu-2 - Bacteroidaceae
Biological process: Rhamnogalacturonides utilization
Regulator family: [Other]
